BioModels BIOMD0000000337: Pfeiffer2001_ATP-ProducingPathways_CooperationCompetition

Organism: cellular organisms
Publication: PMID 11283355
Annotated as: GO:0006754, GO:0071318

This model is from the article:
Cooperation and Competition in the Evolution of ATP-Producing Pathways
Thomas Pfeiffer, Stefan Schuster, Sebastian Bonhoeffer Science 2001 Apr; Volume:292 (Issue:5516); Page info:504-7 11283355 ,
Abstract:
Heterotrophic organisms generally face a trade-off between rate and yield of adenosine triphosphate (ATP) production. This trade-off may result in an evolutionary dilemma, because cells with a higher rate but lower yield of ATP production may gain a selective advantage when competing for shared energy resources. Using an analysis of model simulations and biochemical observations, we show that ATP production with a low rate and high yield can be viewed as a form of cooperative resource use and may evolve in spatially structured environments. Furthermore, we argue that the high ATP yield of respiration may have facilitated the evolutionary transition from unicellular to undifferentiated multicellular organisms.
Note:
This model reproduces the competition and invasion described in Supplemental Figure 2.


Species
- S: initial 0.111111
- N1: initial 100; GO:0005623
- N2: initial 0; GO:0005623

Reactions
1. resource production (production): (nothing) => S
   rate = v
   GO:0006754
2. resource consumption and cell growth 1 (consumption): S <=> 10 N1
   rate = N1 * S / (1 + S)
   GO:0016049
3. resource consumption and cell growth 2 (consumption): S <=> N2
   rate = N2 * 20 * S / (1 + S)
   GO:0016049
4. cell death 1 (degradation): N1 => (nothing)
   rate = d * N1
   GO:0008219
5. cell death 2 (degradation): N2 => (nothing)
   rate = d * N2
   GO:0008219

Parameters
v = 10; d = 1

Events
- : when time >= 15, set N2 = 0.01